Organism: Homo sapiens
Source: CORUM
Cell line: CV-1 cells
Purification: two hybrid; gst pull down; fluorescence microscopy
Reference: PMID 11278661

Subunits (2):
- AR (androgen receptor): Androgen receptor
- PAK6 (p21 (RAC1) activated kinase 6): Serine/threonine-protein kinase PAK 6

Complex: AR-PAK6 complex
In response to androgens, PAK6 co-translocates into the nucleus with the androgen receptor (AR) and represses AR-mediated transcription. This suppression requires its kinase activity but does not depend upon GTPase binding to PAK6.
Functions: nucleus; regulation of DNA-templated transcription; response to testosterone; cellular response to steroid hormone stimulus
Drugs: Using luciferase reporter gene experiments in CV-1 cells, it was shown that (the non-FDA approved drug) dihydrotestosterone (DHT) increases the activity of the AR-PAK6 complex (PMID: 11278661). However, transient transfection experiments showed that PAK6 specifically represses AR-mediated transcription.
